Equation: UDP-4-amino-4-deoxy-beta-L-arabinose + 2-oxoglutarate = UDP-beta-L-threo-pentopyranos-4-ulose + L-glutamate
Left side:
- UDP-4-amino-4-deoxy-beta-L-arabinose [UDP-4-amino-4-deoxy-β-L-arabinopyranose(1−)]: CHEBI:58708; formula C14H22N3O15P2, charge -1; SMILES [NH3+][C@H]1CO[C@H](OP(=O)([O-])OP(=O)([O-])OC[C@H]2O[C@@H](n3ccc(=O)[nH]c3=O)[C@H](O)[C@@H]2O)[C@H](O)[C@H]1O
- 2-oxoglutarate [2-oxoglutarate(2−)]: CHEBI:16810; formula C5H4O5, charge -2; SMILES O=C([O-])CCC(=O)C(=O)[O-]
Right side:
- UDP-beta-L-threo-pentopyranos-4-ulose [UDP-β-L-threo-pentopyranos-4-ulose(2−)]: CHEBI:58710; formula C14H18N2O16P2, charge -2; SMILES O=C1CO[C@H](OP(=O)([O-])OP(=O)([O-])OC[C@H]2O[C@@H](n3ccc(=O)[nH]c3=O)[C@H](O)[C@@H]2O)[C@H](O)[C@H]1O
- L-glutamate [L-glutamate(1−)]: CHEBI:29985; formula C5H8NO4, charge -1; SMILES [NH3+][C@@H](CCC(=O)[O-])C(=O)[O-]
Reaction SMILES (left to right): [NH3+][C@H]1CO[C@H](OP(=O)([O-])OP(=O)([O-])OC[C@H]2O[C@@H](N3C=CC(=O)NC3=O)[C@H](O)[C@@H]2O)[C@H](O)[C@H]1O.O=C([O-])CCC(=O)C(=O)[O-]>>O=C1C=CN([C@@H]2O[C@H](COP(=O)([O-])OP(=O)([O-])O[C@H]3OCC(=O)[C@H](O)[C@H]3O)[C@@H](O)[C@H]2O)C(=O)N1.[NH3+][C@@H](CCC(=O)[O-])C(=O)[O-]
Status: approved, chemically balanced.

Enzymes curated in Swiss-Prot (72 proteins, 72 organisms):
- Bacillus cereus (strain ATCC 14579 / DSM 31 / CCUG 7414 / JCM 2152 / NBRC 15305 / NCIMB 9373 / NCTC 2599 / NRRL B-3711): pat (Q814Z4; experimental; PMID:25368324)
- Escherichia coli (strain K12): arnB (P77690; experimental; PMID:12704196)
- Salmonella typhimurium (strain LT2 / SGSC1412 / ATCC 700720): arnB (Q8ZNF3; experimental; PMID:12429098)
- Aeromonas hydrophila subsp. hydrophila (strain ATCC 7966 / DSM 30187 / BCRC 13018 / CCUG 14551 / JCM 1027 / KCTC 2358 / NCIMB 9240 / NCTC 8049): arnB (A0KGY8; by sequence model)
- Aeromonas salmonicida (strain A449): arnB (A4SQW7; by sequence model)
- Edwardsiella ictaluri (strain 93-146): arnB (C5BDQ4; by sequence model)
- Enterobacter sp. (strain 638): arnB (A4WAM5; by sequence model)
- Erwinia tasmaniensis (strain DSM 17950 / CFBP 7177 / CIP 109463 / NCPPB 4357 / Et1/99): arnB (B2VBJ1; by sequence model)
- Escherichia coli (strain 55989 / EAEC): arnB (B7LAR8; by sequence model)
- Escherichia coli (strain ATCC 8739 / DSM 1576 / NBRC 3972 / NCIMB 8545 / WDCM 00012 / Crooks): arnB (B1IXT4; by sequence model)
- Escherichia coli (strain K12 / DH10B): arnB (B1X8W6; by sequence model)
- Escherichia coli (strain K12 / MC4100 / BW2952): arnB (C4ZU95; by sequence model)
- Escherichia coli (strain SE11): arnB (B6I7J6; by sequence model)
- Escherichia coli (strain SMS-3-5 / SECEC): arnB (B1LLK7; by sequence model)
- Escherichia coli (strain UTI89 / UPEC): arnB (Q1R9G2; by sequence model)
- Escherichia coli O127:H6 (strain E2348/69 / EPEC): arnB (B7UFR5; by sequence model)
- Escherichia coli O139:H28 (strain E24377A / ETEC): arnB (A7ZP71; by sequence model)
- Escherichia coli O157:H7: arnB (Q7AC24; by sequence model)
- Escherichia coli O157:H7 (strain EC4115 / EHEC): arnB (B5YX44; by sequence model)
- Escherichia coli O17:K52:H18 (strain UMN026 / ExPEC): arnB (B7N5L8; by sequence model)
- Escherichia coli O1:K1 / APEC: arnB (A1ADA5; by sequence model)
- Escherichia coli O45:K1 (strain S88 / ExPEC): arnB (B7MG20; by sequence model)
- Escherichia coli O6:H1 (strain CFT073 / ATCC 700928 / UPEC): arnB (Q8FFM3; by sequence model)
- Escherichia coli O6:K15:H31 (strain 536 / UPEC): arnB (Q0TFI9; by sequence model)
- Escherichia coli O7:K1 (strain IAI39 / ExPEC): arnB (B7NNT2; by sequence model)
- Escherichia coli O8 (strain IAI1): arnB (B7M5T5; by sequence model)
- Escherichia coli O81 (strain ED1a): arnB (B7MXT4; by sequence model)
- Escherichia coli O9:H4 (strain HS): arnB (A8A2C0; by sequence model)
- Escherichia fergusonii (strain ATCC 35469 / DSM 13698 / CCUG 18766 / IAM 14443 / JCM 21226 / LMG 7866 / NBRC 102419 / NCTC 12128 / CDC 0568-73): arnB (B7LM78; by sequence model)
- Klebsiella pneumoniae subsp. pneumoniae (strain ATCC 700721 / MGH 78578): arnB (A6TFA0; by sequence model)
- Klebsiella variicola (strain 342) (Klebsiella pneumoniae): arnB (B5XTK7; by sequence model)
- Pectobacterium atrosepticum (strain SCRI 1043 / ATCC BAA-672) (Erwinia carotovora subsp. atroseptica): arnB (Q6D2E9; by sequence model)
- Pectobacterium carotovorum subsp. carotovorum (strain PC1): arnB (C6DAW7; by sequence model)
- Photorhabdus laumondii subsp. laumondii (strain DSM 15139 / CIP 105565 / TT01) (Photorhabdus luminescens subsp. laumondii): arnB (Q7N3Q5; by sequence model)
- Proteus mirabilis (strain HI4320): arnB (B4ETL5; by sequence model)
- Pseudomonas aeruginosa (strain ATCC 15692 / DSM 22644 / CIP 104116 / JCM 14847 / LMG 12228 / 1C / PRS 101 / PAO1): arnB (Q9HY65; by sequence model)
- Pseudomonas aeruginosa (strain LESB58): arnB (B7VBN4; by sequence model)
- Pseudomonas aeruginosa (strain UCBPP-PA14): arnB (Q02R23; by sequence model)
- Pseudomonas fluorescens (strain ATCC BAA-477 / NRRL B-23932 / Pf-5): arnB (Q4KC84; by sequence model)
- Pseudomonas fluorescens (strain Pf0-1): arnB (Q3KCC3; by sequence model)
- Pseudomonas paraeruginosa (strain DSM 24068 / PA7) (Pseudomonas aeruginosa (strain PA7)): arnB (A6V1P2; by sequence model)
- Pseudomonas syringae pv. syringae (strain B728a): arnB (Q4ZSZ4; by sequence model)
- Salmonella agona (strain SL483): arnB (B5EZH6; by sequence model)
- Salmonella choleraesuis (strain SC-B67): arnB (Q57M57; by sequence model)
- Salmonella dublin (strain CT_02021853): arnB (B5FNT7; by sequence model)
- Salmonella enteritidis PT4 (strain P125109): arnB (B5R270; by sequence model)
- Salmonella gallinarum (strain 287/91 / NCTC 13346): arnB (B5RCC2; by sequence model)
- Salmonella heidelberg (strain SL476): arnB (B4TBG4; by sequence model)
- Salmonella newport (strain SL254): arnB (B4SYW9; by sequence model)
- Salmonella paratyphi A (strain AKU_12601): arnB (B5BCP8; by sequence model)
- Salmonella paratyphi A (strain ATCC 9150 / SARB42): arnB (Q5PNA4; by sequence model)
- Salmonella paratyphi B (strain ATCC BAA-1250 / SPB7): arnB (A9N5B4; by sequence model)
- Salmonella paratyphi C (strain RKS4594): arnB (C0Q071; by sequence model)
- Salmonella schwarzengrund (strain CVM19633): arnB (B4TPI0; by sequence model)
- Salmonella typhi: arnB (Q8Z542; by sequence model)
- Serratia proteamaculans (strain 568): arnB (A8GDR5; by sequence model)
- Shewanella sediminis (strain HAW-EB3): arnB (A8FRR4; by sequence model)
- Shigella boydii serotype 4 (strain Sb227): arnB (Q31YK4; by sequence model)
- Shigella flexneri: arnB (Q83QT9; by sequence model)
- Shigella flexneri serotype 5b (strain 8401): arnB (Q0T2N0; by sequence model)
- Shigella sonnei (strain Ss046): arnB (Q3YZV3; by sequence model)
- Sodalis glossinidius (strain morsitans): arnB (Q2NRV5; by sequence model)
- Yersinia enterocolitica serotype O:8 / biotype 1B (strain NCTC 13174 / 8081): arnB (A1JPP9; by sequence model)
- Yersinia pestis: arnB (Q93PE0; by sequence model)
- Yersinia pestis (strain Pestoides F): arnB (A4TIM2; by sequence model)
- Yersinia pestis bv. Antiqua (strain Angola): arnB (A9R095; by sequence model)
- Yersinia pestis bv. Antiqua (strain Antiqua): arnB (Q1C740; by sequence model)
- Yersinia pestis bv. Antiqua (strain Nepal516): arnB (Q1CIH5; by sequence model)
- Yersinia pseudotuberculosis serotype I (strain IP32953): arnB (Q7BF87; by sequence model)
- Yersinia pseudotuberculosis serotype IB (strain PB1/+): arnB (B2K5L5; by sequence model)
- Yersinia pseudotuberculosis serotype O:1b (strain IP 31758): arnB (A7FHH2; by sequence model)
- Yersinia pseudotuberculosis serotype O:3 (strain YPIII): arnB (B1JJ28; by sequence model)

Literature: PMID:12704196, PMID:25368324, PMID:12429098, PMID:24460375

Enzyme classification: EC 2.6.1.87, UDP-4-amino-4-deoxy-L-arabinose aminotransferase; EC 2.6.1.92, UDP-4-amino-4,6-dideoxy-N-acetyl-beta-L-altrosamine transaminase
Gene Ontology function: GO:0099620 UDP-4-amino-4-deoxy-L-arabinose:2-oxoglutarate transaminase activity
Cross-references: KEGG R07659; EcoCyc RXN0-1863; MetaCyc RXN0-1863
Rhea entry RHEA:24710.
